MNXR169444: reaction in the MetaNetX namespace

Reaction: (14S,15S)-epoxy-(5Z,8Z,10E,12E)-eicosatetraenoate (MNXM52251) + H2O (WATER) = (15S)-hydroperoxy-(5Z,8Z,11Z,13E)-eicosatetraenoate (MNXM730447)
Mass and charge balanced.

The same reaction in each source database:
- Rhea 50140: (15S)-hydroperoxy-(5Z,8Z,11Z,13E)-eicosatetraenoate = (14S,15S)-epoxy-(5Z,8Z,10E,12E)-eicosatetraenoate + H2O
